Pathway: nitrate reduction (assimilation)
Organism: Arabidopsis thaliana (Mouse-ear cress)

Class: Nitrogen metabolism

Member: Ferredoxin--nitrite reductase, chloroplastic, gene NIR1 (At2g15620), UniProt Q39161, EC 1.7.7.1
  6 oxidized [2Fe-2S]-[ferredoxin] + NH4(+) + 2 H2O = nitrite + 6 reduced [2Fe-2S]-[ferredoxin] + 8 H(+) [RHEA:18041]
  Cofactors: siroheme, [4Fe-4S] cluster
  Location: Plastid, chloroplast
